Representation of the T1D pathway based on KEGG
Type 1 Diabetes and Multiple Sclerosis Share General Autoimmunity Genetic Variation. Maristella Steri, et al. Genes (Basel). 2026 May;17(5). PMC13205159, F9

Representation of the T1D pathway based on KEGG. Proteins trans-regulated by the SH2B3:p.Trp262Arg variants are significantly enriched in the T1D pathway, as determined by the KEGG pathway analysis

Automatic matches of the figure's words to Homo sapiens gene names (unchecked): INS, CD80, CD28, CPE, CD4, FAS, PRF1, IFNG
